E-2-(4'-methylbenzylidene)-1-benzusuberone
Homo sapiens, Comparative Toxicogenomics Database, MeSH C515536

Effects on cell and tissue processes:
- E-2-(4'-methylbenzylidene)-1-benzusuberone results in increased apoptotic process, in Jurkat Cells (PMID 25014873)
- E-2-(4'-methylbenzylidene)-1-benzusuberone results in decreased reactive oxygen species metabolic process, in Jurkat Cells (PMID 25014873)
